Type: protein
Organism: Homo sapiens

Targets:
- [this protein] down-regulates the activity of PRKACA by binding. PMID 26687711
- [this protein] down-regulates the activity of PRKACB by binding. PMID 26687711
- [this protein] up-regulates the activity of [this protein] by phosphorylation at Ser99. PMID 6293815

Regulator: PRKAR2A
Identifier: P13861
Protein name: cAMP-dependent protein kinase type II-alpha regulatory subunit